High-affinity zinc uptake system membrane protein znuB (znuB, b1859, UniProt P39832)

Organism: Escherichia coli K-12 MG1655
Location: Cell inner membrane; Multi-pass membrane protein
General function: Involved in ATP binding
Specific function: Involved in the high-affinity zinc uptake transport system

Pathways
Collection of Reactions without pathways (PW001891)

Metabolites
Adenosine triphosphate; ADP; Hydrogen ion; Phosphate; Water; Zinc

Gene Ontology
Component: cell part; membrane
Function: active transmembrane transporter activity; adenyl nucleotide binding; adenyl ribonucleotide binding; ATP binding; ATPase activity, coupled to transmembrane movement of substances; binding; nucleoside binding; P-P-bond-hydrolysis-driven transmembrane transporter activity; primary active transmembrane transporter activity; purine nucleoside binding; transmembrane transporter activity; transporter activity
Process: establishment of localization; transport

References
PMID 9278503, PMID 7984428, PMID 15919996, PMID 16738553, PMID 9097040, PMID 9680209, PMID 2842314